Apoptosis-inducing factor 2 (AIFM2, UniProt Q9BRQ8)

Organism: Homo sapiens
EC: 1.-.-.-

Regulation:
Cellular tumor antigen p53 activates (+) Apoptosis-inducing factor 2

Function:
Oxidoreductase, which may play a role in mediating a TP53/p53-dependent apoptosis response. Probable oxidoreductase that acts as a caspase-independent mitochondrial effector of apoptotic cell death. Binds to DNA in a sequence-independent manner. May contribute to genotoxin-induced growth arrest